Organism: Homo sapiens
Category: Metabolite Pathway / Metabolic

## Reactions and transport
1. Transport: L-Threonine [Extracellular Space] => L-Threonine [Cytosol]
2. L-Threonine => Ammonia + 2-Ketobutyric acid; enzyme: L-serine dehydratase/L-threonine deaminase (SDS); in Cytosol
3. Transport: 2-Ketobutyric acid [Cytosol] => 2-Ketobutyric acid [Mitochondrion]
4. NAD + 2-Ketobutyric acid + Coenzyme A => Propionyl-CoA + NADH; enzyme: branched-chain alpha-keto dehydrogenase complex (DBT, DLD, BCKDHB, BCKDHA); EC 2.3.1.168; in Mitochondrion
5. Adenosine triphosphate + Propionyl-CoA + Hydrogen carbonate => S-Methylmalonyl-CoA + Adenosine diphosphate + Hydrogen; enzyme: Propionyl-CoA carboxylase (PCCA, PCCB); EC 6.4.1.3; in Mitochondrion
6. S-Methylmalonyl-CoA => R-Methylmalonyl-CoA; in Cytosol
7. R-Methylmalonyl-CoA => Succinyl-CoA; enzyme: Methylmalonyl-CoA mutase, mitochondrial (MMUT); EC 5.4.99.2; in Mitochondrion

## Linked pathways
Methionine Metabolism (SMP0000033) via 2-Ketobutyric acid; Citric Acid Cycle (SMP0000057) via Succinyl-CoA; Homocysteine Degradation (SMP0000455) via 2-Ketobutyric acid

## Proteins
2-oxoisovalerate dehydrogenase subunit alpha, mitochondrial (BCKDHA, P12694); 2-oxoisovalerate dehydrogenase subunit beta, mitochondrial (BCKDHB, P21953); Lipoamide acyltransferase component of branched-chain alpha-keto acid dehydrogenase complex, mitochondrial (DBT, P11182); Methylmalonyl-CoA mutase, mitochondrial (MMUT, P22033); Propionyl-CoA carboxylase alpha chain, mitochondrial (PCCA, P05165); Propionyl-CoA carboxylase beta chain, mitochondrial (PCCB, P05166); Dihydrolipoyl dehydrogenase, mitochondrial (DLD, P09622); L-serine dehydratase/L-threonine deaminase (SDS, P20132)

## Metabolites
2-Ketobutyric acid; Adenosine diphosphate; Adenosine triphosphate; Ammonia; Coenzyme A; Hydrogen; Hydrogen carbonate; L-Threonine; NAD; NADH; Propionyl-CoA; R-Methylmalonyl-CoA; S-Methylmalonyl-CoA; Succinyl-CoA

## Description
2-oxobutanoate, also known as 2-Ketobutyric acid, is a 2-keto acid that is commonly produced in the metabolism of amino acids such as methionine and threonine. Like other 2-keto acids, degradation of 2-oxobutanoate occurs in the mitochondrial matrix and begins with oxidative decarboxylation to its acyl coenzyme A derivative, propionyl-CoA. This reaction is mediated by a class of large, multienzyme complexes called 2-oxo acid dehydrogenase complexes. While no 2-oxo acid dehydrogenase complex is specific to 2-oxobutanoate, numerous complexes can catalyze its reaction. In this pathway the branched-chain alpha-keto acid dehydrogenase complex is depicted. All 2-oxo acid dehydrogenase complexes consist of three main components: a 2-oxo acid dehydrogenase (E1) with a thiamine pyrophosphate cofactor, a dihydrolipoamide acyltransferase (E2) with a lipoate cofactor, and a dihydrolipoamide dehydrogenase (E3) with a flavin cofactor. E1 binds the 2-oxobutanoate to the lipoate on E2, which then transfers the propionyl group to coenzyme A, producing propionyl-CoA and reducing the lipoate. E3 then transfers protons to NAD in order to restore the lipoate. Propionyl-CoA carboxylase transforms the propionyl-CoA to S-methylmalonyl-CoA, which is then converted to R-methylmalonyl-CoA via methylmalonyl-CoA epimerase. In the final step, methylmalonyl-CoA mutase acts on the R-methylmalonyl-CoA to produce succinyl-CoA.

## References
PMID 11481338, PMID 9655933, PMID 12795594, PMID 2567699, PMID 3718468, PMID 11752427, PMID 12361482, PMID 2674117, PMID 14702039, PMID 18342636, PMID 1420314, PMID 3245861, PMID 2708389, PMID 8406489, PMID 3693355

Pathway: Threonine and 2-Oxobutanoate Degradation (SMP0000452, PW000166)